One subsystem of iEC55989_1330, a genome-scale metabolic model of Escherichia coli 55989: 22 reactions and 23 genes.

1. Seryl-tRNA synthetase, EC 6.1.1.11
   ATP + L-Serine + TRNA(Ser) -> AMP + Diphosphate + L-Seryl-tRNA(Ser)  (cytosol)
   Genes: serS

2. Seryl-tRNA synthetase (selenocystein), EC 6.1.1.11
   ATP + L-Serine + TRNA(SeCys) -> AMP + Diphosphate + L-Seryl-tRNA(Sec)  (cytosol)
   Genes: serS

3. Selenocysteine synthase, EC 2.9.1.1
   Selenophosphate + L-Seryl-tRNA(Sec) -> H+ + Phosphate + L-Selenocysteinyl-tRNA(Sec)  (cytosol)
   Genes: selA

4. Alanyl-tRNA synthetase, EC 6.1.1.7
   L-Alanine + ATP + TRNA(Ala) -> L-Alanyl-tRNA(Ala) + AMP + Diphosphate  (cytosol)
   Genes: alaS

5. Arginyl-tRNA synthetase, EC 6.1.1.19
   L-Arginine + ATP + TRNA(Arg) -> AMP + L-Arginyl-tRNA(Arg) + Diphosphate  (cytosol)
   Genes: argS

6. Asparaginyl-tRNA synthetase, EC 6.1.1.22
   L-Asparagine + ATP + TRNA Asn -> AMP + L-Asparaginyl-tRNA(Asn) + Diphosphate  (cytosol)
   Genes: asnS

7. Aspartyl-tRNA synthetase, EC 6.1.1.12, 6.1.1.23
   L-Aspartate + ATP + TRNA(Asp) -> AMP + L-Aspartyl-tRNA(Asp) + Diphosphate  (cytosol)
   Genes: aspS

8. Cysteinyl-tRNA synthetase, EC 6.1.1.16, 6.1.1.15
   ATP + L-Cysteine + TRNA(Cys) -> AMP + L-Cysteinyl-tRNA(Cys) + Diphosphate  (cytosol)
   Genes: cysS

9. Glutaminyl-tRNA synthetase, EC 6.1.1.18
   ATP + L-Glutamine + TRNA(Gln) -> AMP + L-Glutaminyl-tRNA(Gln) + Diphosphate  (cytosol)
   Genes: glnS

10. Glycyl-tRNA synthetase, EC 6.1.1.14
   ATP + Glycine + TRNA(Gly) -> AMP + Glycyl-tRNA(Gly) + Diphosphate  (cytosol)
   Genes: glyS and glyQ

11. Histidyl-tRNA synthetase, EC 6.1.1.21
   ATP + L-Histidine + TRNA(His) -> AMP + L-Histidyl-tRNA(His) + Diphosphate  (cytosol)
   Genes: hisS

12. Isoleucyl-tRNA synthetase, EC 6.1.1.5
   ATP + L-Isoleucine + TRNA(Ile) -> AMP + L-Isoleucyl-tRNA(Ile) + Diphosphate  (cytosol)
   Genes: ileS

13. Lysyl-tRNA synthetase, EC 6.1.1.6
   ATP + L-Lysine + TRNA(Lys) -> AMP + L-Lysine-tRNA (Lys) + Diphosphate  (cytosol)
   Genes: lysS

14. Methionyl-tRNA synthetase, EC 6.1.1.10
   ATP + L-Methionine + TRNA(Met) -> AMP + L-Methionyl-tRNA (Met) + Diphosphate  (cytosol)
   Genes: metG

15. Methionyl-tRNA formyltransferase, EC 2.1.2.9
   10-Formyltetrahydrofolate + L-Methionyl-tRNA (Met) -> N-Formylmethionyl-tRNA + H+ + 5,6,7,8-Tetrahydrofolate  (cytosol)
   Genes: fmt

16. Leucyl-tRNA synthetase, EC 6.1.1.4
   ATP + L-Leucine + TRNA(Leu) -> AMP + L-Leucyl-tRNA(Leu) + Diphosphate  (cytosol)
   Genes: leuS

17. Phenylalanyl-tRNA synthetase, EC 6.1.1.20
   ATP + L-Phenylalanine + TRNA(Phe) -> AMP + L-Phenylalanyl-tRNA(Phe) + Diphosphate  (cytosol)
   Genes: pheT and pheS

18. Prolyl-tRNA synthetase, EC 6.1.1.15
   ATP + L-Proline + TRNA(Pro) -> AMP + Diphosphate + L-Prolyl-tRNA(Pro)  (cytosol)
   Genes: proS

19. Threonyl-tRNA synthetase, EC 6.1.1.3
   ATP + L-Threonine + TRNA(Thr) -> AMP + Diphosphate + L-Threonyl-tRNA(Thr)  (cytosol)
   Genes: thrS

20. Tryptophanyl-tRNA synthetase, EC 6.1.1.2
   ATP + TRNA(Trp) + L-Tryptophan -> AMP + Diphosphate + L-Tryptophanyl-tRNA(Trp)  (cytosol)
   Genes: trpS

21. Tyrosyl-tRNA synthetase, EC 6.1.1.1
   ATP + TRNA(Tyr) + L-Tyrosine -> AMP + Diphosphate + L-Tyrosyl-tRNA(Tyr)  (cytosol)
   Genes: tyrS

22. Valyl-tRNA synthetase, EC 6.1.1.9
   ATP + TRNA(Val) + L-Valine -> AMP + Diphosphate + L-Valyl-tRNA(Val)  (cytosol)
   Genes: valS

Genes: serS, selA, alaS, argS, asnS, aspS, cysS, fmt, glnS, glyS, glyQ, hisS, ileS, lysS, metG, leuS, pheT, pheS, proS, thrS, trpS, tyrS, valS

Subsystem: tRNA Charging